Mustard Gas
Sus scrofa, Comparative Toxicogenomics Database, MeSH D009151

Mustard Gas results in increased expression of mRNA:
- ADM, AIF1, ANPEP, ANXA1, ARG1, BF, BIRC6, C2, C3, C4, C7, CAPNS1, CASP3, CCL19, CCL2, CCL5, CCR1, CLU, CXCL2, CXCL5, CXCR4, EGR1, FBP, FCNB, FOS, GADD45A, GAPDH, GUCY1B1, HMOX1, HSPA1L, ICAM1, IGF1, IL1R1, ITGB2, LDHA, NR2F2, NR4A3, PDGFRA, PF4, PLAU, PLAUR, PLF, SCARB2, SELE, SHAS2, SOD2, SPP1, TBXAS1, TIMP1, TLR2, TLR4, TNC, TXN, UGP2, VCAM1, YWHAE (PMID 18988085)
- CCN1, CCN2, CDKN1A, FGF2, HBEGF, MYC, NPPB, OSGIN1, PPRC1, SERPINE1 (PMID 27617619)
- CXCL8, IL1B, IL6, MMP9, TNF (PMID 12481301)

Mustard Gas results in decreased expression of mRNA:
- BMP5, CLDN1, CTNNA3, EPHA4, FGFR2, FXYD3, IGFBP5, IL4R, MT3, PICA, POU2F3, RAPGEF4, RHBG, SLC5A1, TNXB, TYRO3, VAV3 (PMID 18988085)
- CCR5, FBXO32, IL23A (PMID 27617619)

Mustard Gas results in decreased expression of protein:
- BCL2, LAMC2 (PMID 9302645)

Mustard Gas affects the expression of protein:
- ITGA6, ITGB4 (PMID 9285538)

Mustard Gas results in increased expression of protein:
- PCNA, TP53 (PMID 9302645)

Mustard Gas affects the expression of mRNA:
- ATF2 (PMID 18988085)

Effects on cell and tissue processes:
- Fuller's Earth inhibits the reaction [Mustard Gas results in decreased cholinesterase activity], in Blood (PMID 33508307)
- Mustard Gas results in decreased cholinesterase activity, in Blood (PMID 33508307)
